EPHB4: pathway-derived functional interactions
Reactome functional interaction network. Organism: Homo sapiens.

EPHB4 acts on [activation, catalysis, same complex, shared input] RAC1.
EPHB4 acts on [activation] PIK3CA, PIK3R1.
EPHB4 acts on [catalysis, same complex, shared input] GIT1.
EPHB4 acts on [catalysis] MYL12A.
EPHB4 is acted on by [catalysis] APH1A, APH1B, MMP2, MMP9, NCSTN, PSEN1, PSEN2, PSENEN.
EPHB4 is acted on by [expression control] GATA2.
EPHB4 is functionally linked, without direction, to [same complex, shared input] AP2A1, AP2A2, AP2B1, AP2M1, AP2S1, ARHGEF7, DNM1, EFNB1, EFNB2, EFNB3, FYN, NCK2, PAK1, PAK3, SDCBP, SRC.
EPHB4 is functionally linked, without direction, to [shared input] EFNA1, EFNA2, EFNA3, EFNA4, EFNA5, EPHA1, EPHA10, EPHA2, EPHA3, EPHA4, EPHA5, EPHA6, EPHA7, EPHA8, EPHB1, EPHB2, EPHB3, EPHB6.